MNXR119640: [acyl-carrier-protein]-S-acyl-S-malonyltransferase

Reaction: acetyl-CoA + malonyl-CoA + H(+) + a soluble [acyl-carrier protein] = CO2 + 2 CoA + O-(S-3-oxobutanoylpantetheine-4'-phosphoryl)-L-serine residue
Mass and charge balanced.
Compounds:
- acetyl-CoA (MNXM1104266; chebi:57288), C23H34N7O17P3S, charge -4, SMILES CC(=O)SCCNC(=O)CCNC(=O)[C@H](O)C(C)(C)COP(=O)([O-])OP(=O)([O-])OC[C@H]1O[C@@H](N2C=NC3=C2N=CN=C3N)[C@H](O)[C@@H]1OP(=O)([O-])[O-]
- malonyl-CoA (MNXM1106093; chebi:57384), C24H33N7O19P3S, charge -5, SMILES CC(C)(COP(=O)([O-])OP(=O)([O-])OC[C@H]1O[C@@H](N2C=NC3=C2N=CN=C3N)[C@H](O)[C@@H]1OP(=O)([O-])[O-])[C@@H](O)C(=O)NCCC(=O)NCCSC(=O)CC(=O)[O-]
- H(+) (MNXM1; mnx:PROTON), H, charge 1, SMILES [H+]
- a soluble [acyl-carrier protein] (MNXM740695; metacycM:ACP), C14H25N3O8PS*2, charge -1, SMILES [*]N[C@@H](COP(=O)([O-])OCC(C)(C)[C@@H](O)C(=O)NCCC(=O)NCCS)C([*])=O
- CO2 (MNXM13; chebi:16526), CO2, charge 0, SMILES O=C=O
- CoA (MNXM727276; chebi:57287), C21H32N7O16P3S, charge -4, SMILES CC(C)(COP(=O)([O-])OP(=O)([O-])OC[C@H]1O[C@@H](N2C=NC3=C2N=CN=C3N)[C@H](O)[C@@H]1OP(=O)([O-])[O-])[C@@H](O)C(=O)NCCC(=O)NCCS
- O-(S-3-oxobutanoylpantetheine-4'-phosphoryl)-L-serine residue (MNXM727387; chebi:78450), C18H29N3O10PS*2, charge -1, SMILES [*]N[C@@H](COP(=O)([O-])OCC(C)(C)[C@@H](O)C(=O)NCCC(=O)NCCSC(=O)CC(C)=O)C([*])=O
EC numbers: 2.3.1

The same reaction in each source database:
- MetaCyc RXN-15810 ([acyl-carrier-protein]-S-acyl-S-malonyltransferase): acetyl-CoA + malonyl-CoA + a soluble [acyl-carrier protein] + H+ => an acetoacetyl-[acp] + 2 coenzyme A + CO2
